Granisetron
Rattus norvegicus, Comparative Toxicogenomics Database, MeSH D017829

Interactions in context:
- Granisetron promotes the reaction [Phenylephrine binds to and results in increased activity of ADRA1A protein] (PMID 16545797)
- Granisetron inhibits the reaction [Lithium Chloride results in increased secretion of and results in increased activity of AMY1A protein] (PMID 21173550)
